6-(7-nitro-2,1,3-benzoxadiazol-4-ylthio)hexanol
Homo sapiens, Comparative Toxicogenomics Database, MeSH C528479

Interactions in context:
- 6-(7-nitro-2,1,3-benzoxadiazol-4-ylthio)hexanol inhibits the reaction [benzyl isothiocyanate inhibits the reaction [Hydrogen Peroxide results in increased expression of IL13 mRNA]] (PMID 29667773)

Effects on cell and tissue processes:
- 6-(7-nitro-2,1,3-benzoxadiazol-4-ylthio)hexanol promotes the reaction [ochratoxin A results in increased cell death], in Kidney Tubules, Proximal, Epithelial Cells, Cells, Cultured (PMID 32905824)
- 6-(7-nitro-2,1,3-benzoxadiazol-4-ylthio)hexanol inhibits the reaction [benzyl isothiocyanate inhibits the reaction [Hydrogen Peroxide results in increased positive regulation of protein import into nucleus]], in Jurkat Cells (PMID 29667773)
- 6-(7-nitro-2,1,3-benzoxadiazol-4-ylthio)hexanol inhibits the reaction [benzyl isothiocyanate inhibits the reaction [[Hydrogen Peroxide results in increased positive regulation of protein import into nucleus] which affects the localization of JUN protein modified form]], in Jurkat Cells (PMID 29667773)
